ciprostene
Danio rerio, Comparative Toxicogenomics Database, MeSH C045329

Effects on cell and tissue processes:
- [Cadmium affects metabolic process] which results in decreased abundance of ciprostene, in Intestines (PMID 39288879)
- [[Polyvinyl Chloride results in increased abundance of Microplastics] which affects metabolic process] which results in decreased abundance of ciprostene, in Intestines (PMID 39288879)
